iWFL_1372: purine metabolism
Organism: Escherichia coli W
1 reaction and 1 gene.

- ATP + DAMP <-> ADP + DADP in the cytosol. Deoxyadenylate kinase (EC 2.7.4.11, 2.7.4.13, 2.7.4.3), encoded by cca. Rhea 23100, 23103; KEGG R01547; MetaNetX MNXR96117.